L-threonine biosynthesis in Erwinia tasmaniensis (strain DSM 17950 / CFBP 7177 / CIP 109463 / NCPPB 4357 / Et1/99)

Class: Amino-acid biosynthesis

Sub-pathway: L-threonine from L-aspartate
Step 4 of 5: Homoserine kinase, gene thrB (ETA_06990), UniProt B2VH20, EC 2.7.1.39
  L-homoserine + ATP = O-phospho-L-homoserine + ADP + H(+) [RHEA:13985]
  Location: Cytoplasm
  Function: Catalyzes the ATP-dependent phosphorylation of L-homoserine to L-homoserine phosphate.
  Evidence for the pathway: by sequence model
